Organism: Homo sapiens

Steps in order:

Step 1. Phosphorylation reaction
MEK1/2(MKK1/2) → MEK1/2(MKK1/2)_p {phosphorylated}
Location: cytosol
Enzyme or catalyst: RAF1_act [plasma membrane (extrinsic to internal side of plasma membrane)]
Where:
  MEK1/2(MKK1/2): any of MAP2K2, MAP2K1
  MEK1/2(MKK1/2)_p: any of MAP2K2, MAP2K1
  RAF1_act: any of RAF1
References, PMID: 15207816, 9253109
Followed by: step 2

Step 2. Phosphorylation reaction
ERK1/2 → ERK1/2_p {phosphorylated}
Location: cytosol
Enzyme or catalyst: MEK1/2(MKK1/2)_p {phosphorylated}
Where:
  ERK1/2: any of MAPK3, MAPK1
  ERK1/2_p: any of MAPK3, MAPK1
References, PMID: 9253109, 15207816
Followed by: step 3

Step 3. Translocation
ERK1/2_p {phosphorylated} [cytosol] → ERK1/2_p {phosphorylated} [nucleus]
References, PMID: 15207816
Followed by: step 4, step 5

Step 4. Phosphorylation reaction
Sap-1 → Sap-1_p {phosphorylated}
Location: nucleus
Enzyme or catalyst: ERK1/2_p {phosphorylated}
Where:
  Sap-1: any of ELK4
  Sap-1_p: any of ELK4
References, PMID: 15207816

Step 5. Phosphorylation reaction
Elk-1 → Elk-1_p {phosphorylated}
Location: nucleus
Enzyme or catalyst: ERK1/2_p {phosphorylated}
Where:
  Elk-1: any of ELK1
  Elk-1_p: any of ELK1
References, PMID: 15207816

Genes (7): ELK1, ELK4, MAP2K1, MAP2K2, MAPK1, MAPK3, RAF1

Name of the pathway: ERK cascade ( PDGF signaling pathway )
INOH (Pathway Commons 12) MI0036184

References, PMID: 15207816